Organism: Mycobacterium sp. (strain JLS)

Member: Trehalose-6-phosphate synthase, gene otsA (Mjls_4992), UniProt A3Q6H9, EC 2.4.1.15, 2.4.1.347
  ADP-alpha-D-glucose + D-glucose 6-phosphate = alpha,alpha-trehalose 6-phosphate + ADP + H(+) [RHEA:53880]
  CDP-alpha-D-glucose + D-glucose 6-phosphate = alpha,alpha-trehalose 6-phosphate + CDP + H(+) [RHEA:53884]
  GDP-alpha-D-glucose + D-glucose 6-phosphate = alpha,alpha-trehalose 6-phosphate + GDP + H(+) [RHEA:14605]
  TDP-alpha-D-glucose + D-glucose 6-phosphate = 5-methyl-UDP + alpha,alpha-trehalose 6-phosphate + H(+) [RHEA:53888]
  D-glucose 6-phosphate + UDP-alpha-D-glucose = alpha,alpha-trehalose 6-phosphate + UDP + H(+) [RHEA:18889]
  Function: Probably involved in the osmoprotection via the biosynthesis of trehalose and in the production of glycogen and alpha-glucan via the TreS-Pep2 branch involved in the biosynthesis of maltose-1-phosphate (M1P). Catalyzes the transfer of glucose from UDP-glucose (UDP-Glc) to D-glucose 6-phosphate (Glc-6-P) to form trehalose-6-phosphate. Probably also able to use ADP-Glc, CDP-Glc, GDP-Glc and TDP-Glc as glucosyl donors.
  Evidence for the pathway: by similarity

Pathway: trehalose biosynthesis (glycan biosynthesis) in Mycobacterium sp. (strain JLS).
